One subsystem of Fuentealb2016 - Genome-scale metabolic reconstruction (iPF215) of Piscirickettsia salmonis LF-89 (BioModels MODEL1610250000), a genome-scale metabolic model of Piscirickettsia salmonis: 2 reactions and 9 genes.

reaction | equation | compartment | EC | gene rule | PMID
cytochrome oxidase bo3 (ubiquinol-8: 2.5 protons) | 2.5 H+ (cpd00067_c0_c) + 0.5 O2 (cpd00007_c0_c) + Ubiquinol-8 -> H2O (cpd00001_c0_c) + Ubiquinone-8 + 2.5 H+ | cytoplasm | - | (((((((0000000.0.peg.1173 and 0000000.0.peg.1210) and 0000000.0.peg.1211) and 0000000.0.peg.1466) and 0000000.0.peg.1514) and 0000000.0.peg.973) and 0000000.0.peg.974) and 0000000.0.peg.975) and 0000000.0.peg.976 | -
cytochrome oxidase bd (menaquinol-8: 2 protons) | 2 H+ (cpd00067_c0_c) + 0.5 O2 (cpd00007_c0_c) + Menaquinol 8 -> Menaquinone 8 + H2O (cpd00001_c0_c) + 2 H+ | cytoplasm | - | (((0000000.0.peg.1173 and 0000000.0.peg.1210) and 0000000.0.peg.1211) and 0000000.0.peg.1466) and 0000000.0.peg.1514 | -

Genes: 0000000.0.peg.1173, 0000000.0.peg.1210, 0000000.0.peg.1211, 0000000.0.peg.1466, 0000000.0.peg.1514, 0000000.0.peg.973, 0000000.0.peg.974, 0000000.0.peg.975, 0000000.0.peg.976

Subsystem: cadena transportadora-IV